Automatic matches of the figure's words to Homo sapiens gene names (unchecked): IL10, TYRP1, TGFB2, TGFB3, TGFB1, AHR

Caption: Schematic representation of the effects of FMT on DSS-induced ulcerative colitis in mice through maintenance of the composition of intestinal microbiota and overview of the signaling pathways activated downstream of AHR. Upon treatment with FMT, homeostasis of the intestinal microbiota and metabolites will be restored, resulting in the activation of the AhR signaling pathway followed by AhR promotion of Treg cell differentiation, which is accompanied by the induction of expression of anti-inflammatory cytokines such as IL-10 and TGF-β.
Paper: Fecal Microbiota Transplantation Ameliorates Experimentally Induced Colitis in Mice by Upregulating AhR. Yan-Ling Wei, et al. Front Microbiol. 2018;9:1921. PMC6118168, F7
Pathway figure: FMT on DSS-induced ulcerative colitis
